Organism: Escherichia coli K-12 MG1655
Source: RegulonDB 14.5
Location: 1247696-1250838, reverse strand
Promoter sequences: the transcription start is the capital letter

Genes in order:
1. dhaK (b1200): dihydroxyacetone kinase subunit K
2. dhaL (b1199): dihydroxyacetone kinase subunit L
3. dhaM (b1198): dihydroxyacetone kinase subunit M

Transcription units:
- dhaM, from promoter dhaMp. Unrated evidence.
- dhaK, dhaL, dhaM, from promoter dhaKp (sigma38), start -106 from dhaK, sequence aaagtttcaatatggaacattcattaaagcatatgtttcactatgaaacataatttgggcTaattttcttttcccttgcct; activated by DhaR, SrsR. Weak evidence, PMID 15616579.

Operon: dhaKLM
